ugcg-a (Ceramide glucosyltransferase-A, Q8AY29), Xenopus laevis

Lipid metabolism enzyme curated in SwissLipids (SLP:000000788). Curated reactions: 1.

- Ceramide (d18:1(4E)) + UDP-alpha-D-glucose => H+ + UDP + Glucosyl ceramide (d18:1(4E)) [RHEA:12089]